RALB (v-ral simian leukemia viral oncogene homolog B (ras related; GTP binding protein))
Signalling relations curated in SPIKE. Organism: Homo sapiens.

- Upstream: MYC inhibits (-) RALB by transcription regulation. MYC putative target genes [Zeller 2006, PMID 17093053]
- Upstream: PRKC activates (+) RALB by phosphorylation [Wang 2010, PMID 20940393]
- Upstream: CDK5 activates (+) RALB by phosphorylation [Feldmann 2010, PMID 20484029]
- Upstream: RAL-GEFs activates (+) RALB [Neel 2011, PMID 21779498] [Ferro 2010, PMID 20478380]
- Downstream: RALB activates (+) RALBP1 by physical interaction [Mott 2010, PMID 21686269]
- Interacts with: RALBP1 (IP) [PMID 16189514]; CALM1 (IP) [PMID 16189514]; REPS1 (IP) [PMID 16189514]; CALM2 (IP) [PMID 16189514]; CALM3 (IP) [PMID 12034722, 16189514]